zymosterol biosynthesis

Organisms with evidence: Homo sapiens, Saccharomyces cerevisiae
Source: MetaCyc

Reactions in order:
1. lanosterol + 3 oxygen + 3 reduced [NADPH-hemoprotein reductase] => 4,4-dimethyl-5-α-cholesta-8,14,24-trien-3-β-ol + formate + 3 oxidized [NADPH-hemoprotein reductase] + 4 H2O + H+ (EC 1.14.14.154; RXN3O-130)
   enzyme: lanosterol 14a-demethylase [Saccharomyces cerevisiae], encoded by ERG11 (YHR007C); inhibited by buthiobate, ketoconazole; located in plasma membrane (sensu Fungi)
   enzyme: lanosterol 14α-demethylase [Homo sapiens], encoded by CYP51A1 (Q16850); inhibited by ketoconazole, miconazole; located in endoplasmic reticulum
2. 4,4-dimethyl-5-α-cholesta-8,14,24-trien-3-β-ol + NADPH + H+ => 14-demethyllanosterol + NADP+ (EC 1.3.1.70; RXN66-306)
   enzyme: C-14 sterol reductase [Saccharomyces cerevisiae], encoded by ERG24 (YNL280C); inhibited by fenpropimorph
   enzyme: 4,4-dimethyl-5α-cholesta-8,24-dien-3β-ol:NADP+ Δ14-oxidoreductase [Homo sapiens], encoded by LBR (Q14739); inhibited by 2,6-dimethyl-4-tridecyl-morpholine, cis-fenpropimorph; located in nuclear inner membrane
3. 14-demethyllanosterol + 3 oxygen + 6 ferrocytochrome b5 + 5 H+ => 4α-carboxy-4β-methyl-5α-cholesta-8,24-dien-3β-ol + 6 ferricytochrome b5 + 4 H2O (EC 1.14.18.9; RXN-13712)
   enzyme: 4,4-dimethylzymosterol C4α-methyl monooxygenase [Saccharomyces cerevisiae], encoded by ERG25 (YGR060W)
   enzyme: 4,4-dimethylzymosterol C4-methyl monooxygenase [Homo sapiens], encoded by MSMO1 (Q15800); located in endoplasmic reticulum membrane, plasma membrane (sensu Animalia)
4. 4α-carboxy-4β-methyl-5α-cholesta-8,24-dien-3β-ol + NAD(P)+ => 3-dehydro-4-methylzymosterol + NAD(P)H + CO2 (EC 1.1.1.170; RXN66-313)
   enzyme: 4α-carboxy-4β-methyl-5α-cholesta-8,24-dien-3β-ol 3-dehydrogenase (decarboxylating) [Homo sapiens], encoded by NSDHL (Q15738)
   enzyme: 4α-carboxy-4β-methyl-5α-cholesta-8,24-dien-3β-ol:NAD(P)+ 3-oxidoreductase (decarboxylating) [Saccharomyces cerevisiae], encoded by ERG26 (YGL001C); located in endoplasmic reticulum lumen
5. H+ + 3-dehydro-4-methylzymosterol + NADPH => 4α-methyl-5α-cholesta-8,24-dien-3β-ol + NADP+ (EC 1.1.1.270; RXN66-314)
   enzyme: 4α-methylzymosterol 3-dehydrogenase [Homo sapiens], encoded by HSD17B7 (UNQ2563/PRO6243); located in endoplasmic reticulum membrane
   enzyme: 3-keto-4-methylzymosterol reductase [Saccharomyces cerevisiae], encoded by ERG27 (YLR100W); located in endoplasmic reticulum lumen
   enzyme: 3-dehydro-4-methylzymosterol 3-reductase [Methylococcus capsulatus], encoded by sdmB (MCA1017)
6. 4α-methyl-5α-cholesta-8,24-dien-3β-ol + 3 oxygen + 6 ferrocytochrome b5 + 5 H+ => 4α-carboxy-5α-cholesta-8,24-dien-3β-ol + 6 ferricytochrome b5 + 4 H2O (EC 1.14.18.9; RXN-13709)
   enzyme: 4-α-methylzymosterol C4-methyl monooxygenase [Homo sapiens], encoded by MSMO1 (Q15800); located in endoplasmic reticulum membrane, plasma membrane (sensu Animalia)
   enzyme: 4-α-methylzymosterol C4α-methyl monooxygenase [Saccharomyces cerevisiae], encoded by ERG25 (YGR060W)
7. 4α-carboxy-5α-cholesta-8,24-dien-3β-ol + NAD(P)+ => zymosterone + NAD(P)H + CO2 (EC 1.1.1.170; RXN66-318)
   enzyme: 4α-carboxy-5α-cholesta-8,24-dien-3β-ol:NAD(P)+ 3-dehydrogenase (decarboxylating) [Homo sapiens], encoded by NSDHL (Q15738)
   enzyme: 4α-carboxy-5α-cholesta-8,24-dien-3β-ol:NAD(P)+ 3-oxidoreductase (decarboxylating) [Saccharomyces cerevisiae], encoded by ERG26 (YGL001C); located in endoplasmic reticulum lumen
8. H+ + zymosterone + NADPH => zymosterol + NADP+ (EC 1.1.1.270; RXN66-319)
   enzyme: 5α-cholesta-8,24-dien-3-one reductase [Saccharomyces cerevisiae], encoded by ERG27 (YLR100W); located in endoplasmic reticulum lumen
   enzyme: 5α-cholesta-8,24-dien-3-one reductase [Homo sapiens], encoded by HSD17B7 (UNQ2563/PRO6243); located in endoplasmic reticulum membrane

Genes (11): ERG11, CYP51A1, ERG24, LBR, ERG25, MSMO1, NSDHL, ERG26, HSD17B7, ERG27, sdmB

Identifier: PWY-6074
Pathway class: Sterol Biosynthesis
Part of: superpathway of ergosterol biosynthesis I; cholesterol biosynthesis III (via desmosterol); superpathway of cholesterol biosynthesis
Linked pathways: lanosterol -> lanosterol biosynthesis
Expected taxonomic range: Myxococcales; Opisthokonta
References: PMID 14638499, 11815273, 8561481

Summary:
zymosterol is an intermediate in the biosynthesis of both ergosterol, a major constituent of the fungal plasma membrane [PMID 8561481], and cholesterol, the homologous component in mammalian membranes. cholesterol and ergosterol share most of their biosynthetic pathway, with differences only in the part of the pathway that is downstream of zymosterol.

In the first part of this pathway, starting at lanosterol, a sequence of two enzymatic reactions, involving cytochrome P450 51, and C-14 sterol reductase, converts this tetracyclic triterpenoid to the sterol intermediate 4,4-dimethylzymosterol. In the second part of the pathway, a set of three enzymes removes two methyl groups from the A ring of 4,4-dimethylzymosterol, resulting in formation of zymosterol.

The demethylation sequence starts with C-4 methyl sterol oxidase. This enzyme acts in three steps - it first adds a hydroxyl group to the methyl carbon, converting it to a hydroxylmethyl group. It continues by oxidation of the hydroxyl moiety resulting in a formyl group, and ends with the addition of a second hydroxyl group, generating a carboxyl group. This carboxyl is then removed by the second enzyme, C-3 sterol dehydrogenase. In the process of decarboxylation, a hydroxyl group attached to another carbon of the sterol ring is oxidized to a keto group, and in order to complete this cycle, the third enzyme, 3-keto sterol reductase, restores it back to the initial hydroxyl group.

When the first cycle is complete, 4,4-dimethylzymosterol has been converted to 4α-methyl-zymosterol, which is the substrate for a second round of activity. When the second cycle is complete, 4α-methyl-zymosterol has been converted to zymosterol.

This pathway has been the subject of intensive investigation as a target of antifungal drugs [PMID 11815273]. cytochrome P450 51, a member of the cytochrome P450 family encoded by the ERG11 gene, is the major target of azole antifungal drugs [PMID 14638499].
